Pathway: 7-cyano-7-deazaguanine biosynthesis
Organism: Legionella pneumophila (strain Lens)

Class: Purine metabolism

Member: 7-cyano-7-deazaguanine synthase, gene queC (lpl2799), UniProt Q5WSS7, EC 6.3.4.20
  7-carboxy-7-carbaguanine + NH4(+) + 2 ATP => 7-cyano-7-carbaguanine + 2 AMP + 2 diphosphate + 2 H(+) [RHEA:27982]
  7-carboxy-7-carbaguanine + ATP + H(+) => 7-carboxyadenylyl-7-carbaguanine + diphosphate [RHEA:85175]
  7-carboxyadenylyl-7-carbaguanine + NH4(+) => 7-amido-7-carbaguanine + AMP + 2 H(+) [RHEA:85179]
  7-amido-7-carbaguanine + ATP => 7-iminomethyladenylyl-7-carbaguanine + diphosphate [RHEA:85183]
  7-iminomethyladenylyl-7-carbaguanine => 7-cyano-7-carbaguanine + AMP + H(+) [RHEA:85187]
  Cofactors: Zn(2+)
  Function: Catalyzes the ATP-dependent conversion of 7-carboxy-7-deazaguanine (CDG) to 7-cyano-7-deazaguanine (preQ(0)).
  Evidence for the pathway: by sequence model
